Formiminoglycine (cpd01762) in ModelSEED biochemistry

formula C3H6N2O2, charge 0, mass 102.0; SMILES [NH2+]=CNCC(=O)[O-]; InChIKey LLKCTZRWBHOKFF-UHFFFAOYSA-N

Synonyms: N-formimidoylglycine; N-formimino-glycine; N-Formimidoylglycine; N-Formiminoglycine; [(iminiomethyl)amino]acetate; formimino-gly; formimino-glycine

KEGG C02718; MetaCyc N-FORMIMINO-GLYCINE; ChEBI 58479

Formed in:
- Glycine + 5-Formiminotetrahydrofolate <=> Tetrahydrofolate + Formiminoglycine (rxn01968, EC 2.1.2.4)
- H2O + Imidazolone => Formiminoglycine (rxn02827, EC 3.5.2.-)
- Glycine + 5-Formiminotetrahydrofolate <=> Formiminoglycine + THF-GLU-N (rxn41061, EC 2.1.2.4)
- 2 H2O + Aminoimidazole => NH3 + Formiminoglycine (rxn50159)